Caption: (A) Domain organization of the CrRLK1L proteins. Domains are to scale and based on FER as given in the NCBI Conserved Domain Database. SP, signal peptide; MD, malectin domain; TM, transmembrane domain. (B) Overview of CrRLK1L protein kinase signaling pathway components as described in the main text. RALF, rapid alkalinization factor; LRE/LLG, LORELEI/LRE-like GPI-AP; ROPGEF, RAC/ROP guanine exchange factor; ROP/RAC, Rho of plants/RAC GTPase; SAM1, 2, S-adenosylmethionine synthetase 1, 2; NADPHox, NADPH oxidase; ROS, reactive oxygen species. Speculative steps are represented by dashed lines.
Paper: Conserved Roles of CrRLK1L Receptor-Like Kinases in Cell Expansion and Reproduction from Algae to Angiosperms. Sergio Galindo-Trigo, et al. Front Plant Sci. 2016;7:1269. PMC5002434, FIGURE 1
Pathway figure: Domain organization of the CrRLK1L proteins
